Organism: Homo sapiens

Regulation collected from pathway and interaction resources:
- BIRC6+RPS27A complex activates [this gene product] [SIGNOR; PMID 34199813]
- BIRC6+UBA52 complex activates [this gene product] [SIGNOR; PMID 34199813]
- BIRC6+UBB complex activates [this gene product] [SIGNOR; PMID 34199813]
- BIRC6+UBC complex activates [this gene product] [SIGNOR; PMID 34199813]
- FGFR3 (Fibroblast growth factor receptor 3) acts on [this gene product] [HPRD, PhosphoPoint, SPIKE; PMID 16169070]
- RPS27A+UBE2A complex activates [this gene product] [SIGNOR; PMID 34199813]
- RPS27A+UBE2B complex activates [this gene product] [SIGNOR; PMID 34199813]
- RPS27A+UBE2C complex activates [this gene product] [SIGNOR; PMID 34199813]
- RPS27A+UBE2D1 complex activates [this gene product] [SIGNOR; PMID 34199813]
- RPS27A+UBE2D2 complex activates [this gene product] [SIGNOR; PMID 34199813]
- RPS27A+UBE2D3 complex activates [this gene product] [SIGNOR; PMID 34199813]
- RPS27A+UBE2D4 complex activates [this gene product] [SIGNOR; PMID 34199813]
- RPS27A+UBE2E1 complex activates [this gene product] [SIGNOR; PMID 34199813]
- RPS27A+UBE2E2 complex activates [this gene product] [SIGNOR; PMID 34199813]
- RPS27A+UBE2E3 complex activates [this gene product] [SIGNOR; PMID 34199813]
- RPS27A+UBE2G1 complex activates [this gene product] [SIGNOR; PMID 34199813]
- RPS27A+UBE2G2 complex activates [this gene product] [SIGNOR; PMID 34199813]
- RPS27A+UBE2H complex activates [this gene product] [SIGNOR; PMID 34199813]
- RPS27A+UBE2I complex activates [this gene product] [SIGNOR; PMID 34199813]
- RPS27A+UBE2J1 complex activates [this gene product] [SIGNOR; PMID 34199813]
- RPS27A+UBE2J2 complex activates [this gene product] [SIGNOR; PMID 34199813]
- RPS27A+UBE2K complex activates [this gene product] [SIGNOR; PMID 34199813]
- RPS27A+UBE2L3 complex activates [this gene product] [SIGNOR; PMID 34199813]
- RPS27A+UBE2L5 complex activates [this gene product] [SIGNOR; PMID 34199813]
- RPS27A+UBE2L6 complex activates [this gene product] [SIGNOR; PMID 34199813]
- RPS27A+UBE2M complex activates [this gene product] [SIGNOR; PMID 34199813]
- RPS27A+UBE2N complex activates [this gene product] [SIGNOR; PMID 34199813]
- RPS27A+UBE2NL complex activates [this gene product] [SIGNOR; PMID 34199813]
- RPS27A+UBE2Q1 complex activates [this gene product] [SIGNOR; PMID 34199813]
- RPS27A+UBE2Q2 complex activates [this gene product] [SIGNOR; PMID 34199813]
- RPS27A+UBE2R2 complex activates [this gene product] [SIGNOR; PMID 34199813]
- RPS27A+UBE2S complex activates [this gene product] [SIGNOR; PMID 34199813]
- RPS27A+UBE2T complex activates [this gene product] [SIGNOR; PMID 34199813]
- RPS27A+UBE2U complex activates [this gene product] [SIGNOR; PMID 34199813]
- RPS27A+UBE2V1 complex activates [this gene product] [SIGNOR; PMID 34199813]
- RPS27A+UBE2V2 complex activates [this gene product] [SIGNOR; PMID 34199813]
- RPS27A+UBE2W complex activates [this gene product] [SIGNOR; PMID 34199813]
- RPS27A+UBE2Z complex activates [this gene product] [SIGNOR; PMID 34199813]
- TGFBR1 (TGF-beta receptor type-1) acts on [this gene product] [HPRD, PhosphoPoint; PMID 15761153]
- UBA52+UBE2A complex activates [this gene product] [SIGNOR; PMID 34199813]
- UBA52+UBE2B complex activates [this gene product] [SIGNOR; PMID 34199813]
- UBA52+UBE2C complex activates [this gene product] [SIGNOR; PMID 34199813]
- UBA52+UBE2D1 complex activates [this gene product] [SIGNOR; PMID 34199813]
- UBA52+UBE2D2 complex activates [this gene product] [SIGNOR; PMID 34199813]
- UBA52+UBE2D3 complex activates [this gene product] [SIGNOR; PMID 34199813]
- UBA52+UBE2D4 complex activates [this gene product] [SIGNOR; PMID 34199813]
- UBA52+UBE2E1 complex activates [this gene product] [SIGNOR; PMID 34199813]
- UBA52+UBE2E2 complex activates [this gene product] [SIGNOR; PMID 34199813]
- UBA52+UBE2E3 complex activates [this gene product] [SIGNOR; PMID 34199813]
- UBA52+UBE2G1 complex activates [this gene product] [SIGNOR; PMID 34199813]
- UBA52+UBE2G2 complex activates [this gene product] [SIGNOR; PMID 34199813]
- UBA52+UBE2H complex activates [this gene product] [SIGNOR; PMID 34199813]
- UBA52+UBE2I complex activates [this gene product] [SIGNOR; PMID 34199813]
- UBA52+UBE2J1 complex activates [this gene product] [SIGNOR; PMID 34199813]
- UBA52+UBE2J2 complex activates [this gene product] [SIGNOR; PMID 34199813]
- UBA52+UBE2K complex activates [this gene product] [SIGNOR; PMID 34199813]
- UBA52+UBE2L3 complex activates [this gene product] [SIGNOR; PMID 34199813]
- UBA52+UBE2L5 complex activates [this gene product] [SIGNOR; PMID 34199813]
- UBA52+UBE2L6 complex activates [this gene product] [SIGNOR; PMID 34199813]
- UBA52+UBE2M complex activates [this gene product] [SIGNOR; PMID 34199813]
- UBA52+UBE2N complex activates [this gene product] [SIGNOR; PMID 34199813]
- UBA52+UBE2NL complex activates [this gene product] [SIGNOR; PMID 34199813]
- UBA52+UBE2Q1 complex activates [this gene product] [SIGNOR; PMID 34199813]
- UBA52+UBE2Q2 complex activates [this gene product] [SIGNOR; PMID 34199813]
- UBA52+UBE2R2 complex activates [this gene product] [SIGNOR; PMID 34199813]
- UBA52+UBE2S complex activates [this gene product] [SIGNOR; PMID 34199813]
- UBA52+UBE2T complex activates [this gene product] [SIGNOR; PMID 34199813]
- UBA52+UBE2U complex activates [this gene product] [SIGNOR; PMID 34199813]
- UBA52+UBE2V1 complex activates [this gene product] [SIGNOR; PMID 34199813]
- UBA52+UBE2V2 complex activates [this gene product] [SIGNOR; PMID 34199813]
- UBA52+UBE2W complex activates [this gene product] [SIGNOR; PMID 34199813]
- UBA52+UBE2Z complex activates [this gene product] [SIGNOR; PMID 34199813]
- UBB+UBE2A complex activates [this gene product] [SIGNOR; PMID 34199813]
- UBB+UBE2B complex activates [this gene product] [SIGNOR; PMID 34199813]
- UBB+UBE2C complex activates [this gene product] [SIGNOR; PMID 34199813]
- UBB+UBE2D1 complex activates [this gene product] [SIGNOR; PMID 34199813]
- UBB+UBE2D2 complex activates [this gene product] [SIGNOR; PMID 34199813]
- UBB+UBE2D3 complex activates [this gene product] [SIGNOR; PMID 34199813]
- UBB+UBE2D4 complex activates [this gene product] [SIGNOR; PMID 34199813]
- UBB+UBE2E1 complex activates [this gene product] [SIGNOR; PMID 34199813]
- UBB+UBE2E2 complex activates [this gene product] [SIGNOR; PMID 34199813]
- UBB+UBE2E3 complex activates [this gene product] [SIGNOR; PMID 34199813]
- UBB+UBE2G1 complex activates [this gene product] [SIGNOR; PMID 34199813]
- UBB+UBE2G2 complex activates [this gene product] [SIGNOR; PMID 34199813]
- UBB+UBE2H complex activates [this gene product] [SIGNOR; PMID 34199813]
- UBB+UBE2I complex activates [this gene product] [SIGNOR; PMID 34199813]
- UBB+UBE2J1 complex activates [this gene product] [SIGNOR; PMID 34199813]
- UBB+UBE2J2 complex activates [this gene product] [SIGNOR; PMID 34199813]
- UBB+UBE2K complex activates [this gene product] [SIGNOR; PMID 34199813]
- UBB+UBE2L3 complex activates [this gene product] [SIGNOR; PMID 34199813]
- UBB+UBE2L5 complex activates [this gene product] [SIGNOR; PMID 34199813]
- UBB+UBE2L6 complex activates [this gene product] [SIGNOR; PMID 34199813]
- UBB+UBE2M complex activates [this gene product] [SIGNOR; PMID 34199813]
- UBB+UBE2N complex activates [this gene product] [SIGNOR; PMID 34199813]
- UBB+UBE2NL complex activates [this gene product] [SIGNOR; PMID 34199813]
- UBB+UBE2Q1 complex activates [this gene product] [SIGNOR; PMID 34199813]
- UBB+UBE2Q2 complex activates [this gene product] [SIGNOR; PMID 34199813]
- UBB+UBE2R2 complex activates [this gene product] [SIGNOR; PMID 34199813]
- UBB+UBE2S complex activates [this gene product] [SIGNOR; PMID 34199813]
- UBB+UBE2T complex activates [this gene product] [SIGNOR; PMID 34199813]
- UBB+UBE2U complex activates [this gene product] [SIGNOR; PMID 34199813]
- UBB+UBE2V1 complex activates [this gene product] [SIGNOR; PMID 34199813]
- UBB+UBE2V2 complex activates [this gene product] [SIGNOR; PMID 34199813]
- UBB+UBE2W complex activates [this gene product] [SIGNOR; PMID 34199813]
- UBB+UBE2Z complex activates [this gene product] [SIGNOR; PMID 34199813]
- UBC+UBE2A complex activates [this gene product] [SIGNOR; PMID 34199813]
- UBC+UBE2B complex activates [this gene product] [SIGNOR; PMID 34199813]
- UBC+UBE2C complex activates [this gene product] [SIGNOR; PMID 34199813]
- UBC+UBE2D1 complex activates [this gene product] [SIGNOR; PMID 34199813]
- UBC+UBE2D2 complex activates [this gene product] [SIGNOR; PMID 34199813]
- UBC+UBE2D3 complex activates [this gene product] [SIGNOR; PMID 34199813]
- UBC+UBE2D4 complex activates [this gene product] [SIGNOR; PMID 34199813]
- UBC+UBE2E1 complex activates [this gene product] [SIGNOR; PMID 34199813]
- UBC+UBE2E2 complex activates [this gene product] [SIGNOR; PMID 34199813]
- UBC+UBE2E3 complex activates [this gene product] [SIGNOR; PMID 34199813]
- UBC+UBE2G1 complex activates [this gene product] [SIGNOR; PMID 34199813]
- UBC+UBE2G2 complex activates [this gene product] [SIGNOR; PMID 34199813]
- UBC+UBE2H complex activates [this gene product] [SIGNOR; PMID 34199813]
- UBC+UBE2I complex activates [this gene product] [SIGNOR; PMID 34199813]
- UBC+UBE2J1 complex activates [this gene product] [SIGNOR; PMID 34199813]
- UBC+UBE2J2 complex activates [this gene product] [SIGNOR; PMID 34199813]
- UBC+UBE2K complex activates [this gene product] [SIGNOR; PMID 34199813]
- UBC+UBE2L3 complex activates [this gene product] [SIGNOR; PMID 34199813]
- UBC+UBE2L5 complex activates [this gene product] [SIGNOR; PMID 34199813]
- UBC+UBE2L6 complex activates [this gene product] [SIGNOR; PMID 34199813]
- UBC+UBE2M complex activates [this gene product] [SIGNOR; PMID 34199813]
- UBC+UBE2N complex activates [this gene product] [SIGNOR; PMID 34199813]
- UBC+UBE2NL complex activates [this gene product] [SIGNOR; PMID 34199813]
- UBC+UBE2Q1 complex activates [this gene product] [SIGNOR; PMID 34199813]
- UBC+UBE2Q2 complex activates [this gene product] [SIGNOR; PMID 34199813]
- UBC+UBE2R2 complex activates [this gene product] [SIGNOR; PMID 34199813]
- UBC+UBE2S complex activates [this gene product] [SIGNOR; PMID 34199813]
- UBC+UBE2T complex activates [this gene product] [SIGNOR; PMID 34199813]
- UBC+UBE2U complex activates [this gene product] [SIGNOR; PMID 34199813]
- UBC+UBE2V1 complex activates [this gene product] [SIGNOR; PMID 34199813]
- UBC+UBE2V2 complex activates [this gene product] [SIGNOR; PMID 34199813]
- UBC+UBE2W complex activates [this gene product] [SIGNOR; PMID 34199813]
- UBC+UBE2Z complex activates [this gene product] [SIGNOR; PMID 34199813]
- Binding partners, no direction known: ARPC4 [HPRD, SPIKE; PMID 16169070]; SCN2A [HPRD, SPIKE; PMID 16169070]; UBE2D1 [HINT, Lit-BM-17; PMID 16549277, 19690564]; UBE2D2 [HINT, Lit-BM-17; PMID 16549277, 19690564]; UBE2D3 [HINT, Lit-BM-17; PMID 16549277, 19690564]; UBE2E1 [HINT, Lit-BM-17; PMID 16549277, 19690564]

Intercellular roles and location: cell surface, intracellular, plasma membrane transmembrane, transmembrane

Target: RNF130
Identifier: Q86XS8
Protein name: E3 ubiquitin-protein ligase RNF130